One subsystem of iYL1228, a genome-scale metabolic model of Klebsiella pneumoniae subsp. pneumoniae MGH 78578: 20 reactions and 7 genes.

1. Tetrapeptide L,D-carboxypeptidase (periplasm)
   L-alanine-D-glutamate-meso-2,6-diaminoheptanedioate-D-alanine + H2O → L-alanine-D-glutamate-meso-2,6-diaminoheptanedioate + D-Alanine  (periplasm)
   MetaNetX MNXR95049

2. Aconitate isomerase (spontaneous), EC 5.3.3.7
   Trans-Aconitate ⇌ Cis-Aconitate  (cytosol)
   Genes: KPN_SPONT
   Rhea 17266, 17268; KEGG R02244; MetaNetX MNXR95382

3. N-Acetyl-D-glucosamine(anhydrous)N-Acetylmuramyl-tetrapeptide L,D-carboxypeptidase (periplasmic)
   N-Acetyl-D-glucosamine(anhydrous)N-Acetylmuramyl-tetrapeptide + H2O → D-Alanine + N-Acetyl-D-glucosamine(anhydrous)N-Acetylmuramyl-tripeptide  (periplasm)
   MetaNetX MNXR95547

4. Agmatine/putrescine antiporter (periplasm)
   Agmatine [periplasm] + Putrescine [cytosol] ⇌ Agmatine [cytosol] + Putrescine [periplasm]
   Genes: KPN_00537
   MetaNetX MNXR95553

5. 3',5'-bisphosphate nucleotidase, EC 3.1.3.7, 3.1.3.97
   H2O + Adenosine 3',5'-bisphosphate → AMP C10H12N5O7P + Phosphate  (cytosol)
   Rhea 10041, 10040; KEGG R00188; MetaNetX MNXR96321

6. L-2-amino-3-oxobutanoate decarboxylation (spontaneous), EC 1.1.1.381
   L-2-Amino-3-oxobutanoate + H+ → Aminoacetone + CO2  (cytosol)
   Genes: KPN_SPONT
   Rhea 25654, 25655; KEGG R03758; MetaNetX MNXR95851

7. 2,3-diketo-5-methylthio-1-phosphopentane degradation reaction
   2,3-diketo-5-methylthio-1-phosphopentane + H2O + O2 → 2-keto-4-methylthiobutyrate + Formate + 2 H+ + Phosphate  (cytosol)
   Rhea 27925, 27922; MetaNetX MNXR126322

8. 2-keto-4-methylthiobutyrate transamination, EC 2.6.1.57, 2.6.1.5
   2-keto-4-methylthiobutyrate + L-Glutamate → 2-Oxoglutarate + L-Methionine  (cytosol)
   Rhea 25799, 25797; KEGG R07396; MetaNetX MNXR95923

9. 2,3-diketo-5-methylthio-1-phosphopentane degradation reaction
   2,3-diketo-5-methylthio-1-phosphopentane + 3 H2O + 2 NAD+ → 2-keto-4-methylthiobutyrate + Formate + 4 H+ + 2 NADH + Phosphate  (cytosol)
   MetaNetX MNXR138248

10. DNA (cytosine-5-)-methyltransferase, EC 2.1.1.37
   S-Adenosyl-L-methionine + DNA ⇌ S-Adenosyl-L-homocysteine + DNA 5-methylcytosine + H+  (cytosol)
   Genes: KPN_04707 or dcm [KPN_02428]
   KEGG R00380; MetaNetX MNXR97627

11. Dihydroneopterin monophosphate dephosphorylase, EC 3.6.1.-
   Dihydroneopterin monophosphate + H2O → Dihydroneopterin + Phosphate  (cytosol)
   Rhea 25308, 25309; KEGG R04621; MetaNetX MNXR126238

12. Ferrochelatase, EC 4.99.1.1
   Fe2+ + Protoporphyrin → 2 H+ + Protoheme C34H30FeN4O4  (cytosol)
   Rhea 22585, 22586; KEGG R00310; MetaNetX MNXR99471

13. Beta-fructofuranosidase, EC 3.2.1.26
   H2O + Sucrose 6-phosphate → D-Fructose + D-Glucose 6-phosphate  (cytosol)
   Genes: KPN_00513
   KEGG R03921; MetaNetX MNXR99590

14. Malonyl-ACP transferase, EC 2.3.1.187
   Acetyl-ACP + Malonate → Acetate + Malonyl-[acyl-carrier protein]  (cytosol)
   Genes: KPN_01563
   KEGG R08944; MetaNetX MNXR101328

15. NAD nucleosidase, EC 3.5.1.-, 3.2.2.5, 3.2.2.6
   H2O + NAD+ → ADPribose C15H21N5O14P2 + H+ + Nicotinamide  (cytosol)
   Rhea 16304, 16302; KEGG R00102; MetaNetX MNXR101888

16. 2-Octaprenylphenol hydroxylase (anaerobic)
   2-Octaprenylphenol + 2 ATP C10H12N5O13P3 + 3 H2O + NAD+ → 2-Octaprenyl-6-hydroxyphenol + 2 ADP C10H12N5O10P2 + 3 H+ + NADH + 2 Phosphate  (cytosol)
   MetaNetX MNXR102204

17. Pyridoxine 5'-phosphate oxidase (anaerboic
   NAD+ + Pyridoxine 5'-phosphate → H+ + NADH + Pyridoxal 5'-phosphate  (cytosol)
   MetaNetX MNXR102437

18. Phospholipase A2 (phosphatidate, n-C16:1) (periplasm)
   H2O + 1,2-dihexadec-9-enoyl-sn-glycerol 3-phosphate → 1-hexadec-9-enoyl-sn-glycerol 3-phosphate + H+ + Hexadecenoate (n-C16:1)  (periplasm)
   Genes: pldA [KPN_04316]
   MetaNetX MNXR102993

19. Ribose 1-phosphokinase
   ATP C10H12N5O13P3 + Alpha-D-Ribose 1-phosphate → ADP C10H12N5O10P2 + H+ + D-Ribose 1,5-bisphosphate  (cytosol)
   Rhea 29776, 29775; MetaNetX MNXR103408

20. Transport (cytoplasm to periplasm)
   Undecaprenyl phosphate-4-amino-4-deoxy-L-arabinose [cytosol] → Undecaprenyl phosphate-4-amino-4-deoxy-L-arabinose [periplasm]
   MetaNetX MNXR105114

Subsystem: Exchange